Ubiquinone biosynthesis in Dinoroseobacter shibae (strain DSM 16493 / NCIMB 14021 / DFL 12)

Class: Cofactor biosynthesis

Member: Ubiquinone/menaquinone biosynthesis C-methyltransferase UbiE, gene ubiE (Dshi_3368), UniProt A8LNK7, EC 2.1.1.163, 2.1.1.201
  a 2-demethylmenaquinol + S-adenosyl-L-methionine = a menaquinol + S-adenosyl-L-homocysteine + H(+) [RHEA:42640]
  a 2-methoxy-6-(all-trans-polyprenyl)benzene-1,4-diol + S-adenosyl-L-methionine = a 5-methoxy-2-methyl-3-(all-trans-polyprenyl)benzene-1,4-diol + S-adenosyl-L-homocysteine + H(+) [RHEA:28286]
  Function: Methyltransferase required for the conversion of demethylmenaquinol (DMKH2) to menaquinol (MKH2) and the conversion of 2-polyprenyl-6-methoxy-1,4-benzoquinol (DDMQH2) to 2-polyprenyl-3-methyl-6-methoxy-1,4-benzoquinol (DMQH2).
  Evidence for the pathway: by sequence model
Member: Ubiquinone biosynthesis O-methyltransferase, gene ubiG (Dshi_3550), UniProt A8LQ43, EC 2.1.1.222, 2.1.1.64
  a 3-demethylubiquinol + S-adenosyl-L-methionine = a ubiquinol + S-adenosyl-L-homocysteine + H(+) [RHEA:44380]
  a 3-(all-trans-polyprenyl)benzene-1,2-diol + S-adenosyl-L-methionine = a 2-methoxy-6-(all-trans-polyprenyl)phenol + S-adenosyl-L-homocysteine + H(+) [RHEA:31411]
  Evidence for the pathway: by sequence model
